# The Type III (Virulence-related) Secretory Pathway (IIISP) Family (TC 3.A.6)

Transporter Classification Database family. Class 3: Primary Active Transporters; subclass 3.A: P-P-bond-hydrolysis-driven transporters. 5 transport systems.

3.A.6.1.1  Type III protein secretion complex. Assembly of the YscR,S,T,U,V complex occurs independently of other structural components and involves the formation of a YscV oligomer (Diepold et al., 2011). A C-terminal region of Yersinia pestis YscD binds the outer membrane secretin YscC (Ross and Plano, 2011). YopBD-mediated translocation of T3SS cargo, but not YopBD pore formation, leads to activation of host pathways influencing inflammation, cell death, and response to stress (Kwuan et al. 2013).
  Example: Type IIISP system of Yersinia enterocolitica species (22 subunits) LcrD + YscA - R: LcrD - P0C2V3 YscA - A1JU92 YscB - A1JU93 YscC - Q93KT1 YscD - Q93KT0 YscE - Q93KS9 YscF - Q93KS8 YscG - Q93KS7 YscH - Q93KS6 YscI - Q93KS5 YscJ - Q7BFA4 YscK - Q93KS4 YscL - Q93KS3 YscM - A1JUA4 YscN - P40290 YscO - Q93KT7 YscP - Q93KT6 YscQ - Q9ZA78 YscR - Q9ZA77 YscS - Q7BFA7 YscT - Q93KT5 YscU - Q93KT4 [Gram-negative bacteria]
  Substrates: protein polypeptide chain
  Proteins: yscA (A1JU92) - Yop proteins translocation protein A - Yersinia enterocolitica serotype O:8 / biotype 1B (strain NCTC 13174 / 8081) - 1 TMS; yscB (A1JU93) - Chaperone protein YscB - Yersinia enterocolitica serotype O:8 / biotype 1B (strain NCTC 13174 / 8081) - Cytoplasm / Peripheral membrane protein; A1JUA4 - YscM - Yersinia enterocolitica serotype O:8 / biotype 1B (strain 8081) - Cytoplasm / Peripheral membrane protein; lcrD (P0C2V3) - Low calcium response locus protein D - Yersinia enterocolitica - 7 TMS - Cell inner membrane / Multi-pass membrane protein; sctN (P40290) - Type 3 secretion system ATPase - Yersinia enterocolitica - Cytoplasm; Q7BFA4 - YscJ - Yersinia enterocolitica - 3 TMS; Q7BFA7 - YscS - Yersinia enterocolitica - 2 TMS - Membrane / Multi-pass membrane protein; Q93KS3 - YscL - Yersinia enterocolitica; Q93KS4 - YscK - Yersinia enterocolitica - Cytoplasm / Peripheral membrane protein; Q93KS5 - YscI - Yersinia enterocolitica - Cytoplasm / Peripheral membrane protein; Q93KS6 - YscH - Yersinia enterocolitica - Cytoplasm / Peripheral membrane protein; Q93KS7 - YscG - Yersinia enterocolitica - Cytoplasm / Peripheral membrane protein; Q93KS8 - YscF - Yersinia enterocolitica - Cell inner membrane / Multi-pass membrane protein; Q93KS9 - YscE - Yersinia enterocolitica; Q93KT0 - YscD - Yersinia enterocolitica - 1 TMS - Cell outer membrane; Q93KT1 - YscC - Yersinia enterocolitica - Cell outer membrane; Q93KT4 - YscU - Yersinia enterocolitica - 5 TMS; Q93KT5 - YscT - Yersinia enterocolitica - 7 TMS; Q93KT6 - YscP - Yersinia enterocolitica; Q93KT7 - YscO - Yersinia enterocolitica - Cytoplasm / Peripheral membrane protein; Q9ZA77 - YscR - Yersinia enterocolitica - 4 TMS - Membrane / Multi-pass membrane protein; Q9ZA78 - YscQ - Yersinia enterocolitica
  Structures: 2W0R
  PMIDs: 8132449, 2160939, 14527656, 11402007, 17173484
  Pfam: PF00006, PF02874, PF00771, PF09392, PF00263, PF03958, PF05932, PF09477, PF09025, PF01514, PF06578, PF02108, PF09013, PF07321, PF02120, PF01052, PF00813, PF01313, PF01311, PF01312

3.A.6.1.2  Type III secretion system, SpaLMNOPQRS. Required for surface presentation of invasion plasmid antigens. Required for invasion and for secretion of the three IPA proteins. A cryo-EM structure of the isolated Shigella T3SS needle complex has been pulished (Lunelli et al. 2020). The inner membrane (IM) region of the basal body adopts 24-fold rotational symmetry and forms a channel system that connects the bacterial periplasm with the export apparatus cage. The secretin oligomer adopts a heterogeneous architecture with 16- and 15-fold cyclic symmetry in the periplasmic N-terminal connector and C-terminal outer membrane ring, respectively. Two out of three IM subunits bind the secretin connector via a β-sheet augmentation. The cryo-EM map also reveals the helical architecture of the export apparatus core, the inner rod, the needle and their intervening interfaces (Lunelli et al. 2020).
  Example: Type III secretion system of Shigella flexneri
  Substrates: protein
  Proteins: sctN (P0A1C1) - Type 3 secretion system ATPase - Shigella flexneri; spaO (P0A1K9) - Surface presentation of antigens protein SpaO - Shigella flexneri; spaQ (P0A1M4) - Surface presentation of antigens protein SpaQ - Shigella flexneri - 2 TMS; spaR (P0A1M6) - Surface presentation of antigens protein SpaR - Shigella flexneri - 6 TMS; spaS (P0A1M8) - Surface presentation of antigens protein SpaS - Shigella flexneri - 5 TMS - Cell inner membrane / Multi-pass membrane protein; spaM (P0A1K3) - Surface presentation of antigens protein SpaM - Shigella flexneri; spaP (P0A1L3) - Surface presentation of antigens protein SpaP - Shigella flexneri - 4 TMS - Cell membrane / Multi-pass membrane protein; spaN (P0A1K5) - Surface presentation of antigens protein SpaN - Shigella flexneri - Secreted; spaK (P35530) - Surface presentation of antigens protein SpaK - Shigella flexneri
  Structures: 5SWJ, 5SWL, 5SYP, 5SYR, 5YBH, 5YBI, 5ZT1, 6N6L, 6N6M, 6N6Z, 6N70, 6N71, 6N72, 6N73, 6N74, 6N75, 6N76, 4TT9, 6R6B, 6RWY, 2VT1, 1RY9, 2XGA

3.A.6.1.3  Type III secretion system, SpaLMNOPQRS-PrgHIJK. SpaP forms a pentameric 15 Å wide pore. It interacts with SpaQ, R and S as well as the inner rod protein, PrgJ (Dietsche et al. 2016). The small hydrophobic export apparatus components, SpaP and SpaR, nucleate assembly of the needle complex and form the central "cup" substructure of this secretion system. The ortholog of SpaQ in E. coli (SctS, of 86 aas and 2 TMSs like SpaQ) functions to ensures the fittings between the dynamic and static components of the T3SS (Tseytin et al. 2019). The Salmonella flagellar protein export machinery consists of a transmembrane export gate complex and a cytoplasmic ATPase complex. The gate complex has two intrinsic and distinct H+-driven and Na+-driven engines to drive the export of flagellar structural proteins (Minamino et al. 2021). Salmonella wild-type cells preferentially use the H+-driven engine under a variety of environmental conditions. The Na+-driven engine is activated by the interaction of the FlgN chaperone with FlhA when the ATPase complex is non-functional due to either of two single-residue substitutions in FlhA. Thus, it is likely that the FlgN-FlhA interaction generates a conformational change in FlhA that allows it to function as a Na+ channel. Minamino et al. 2021 proposed that this type of activation would be useful for flagellar construction under conditions in which the proton motive force is severely restricted. In enteropathogenic E. coli, assembly of the T3SS is initiated by the association of three proteins, SctR, SctS, and SctT, which create an entry portal to the translocation channel within the bacterial inner membrane. Using the T3SS, Tseytin et al. 2022 investigated the role of two structural construction sites formed within the SctRST complex that are likely to act as seals, preventing leakage of ions and metabolites rather than as substrate gates. Two residues in SctS, Pro23, and Lys54, are critical for the proper activity of the T3SS. Pro23 may be critical for the physical orientation of the SctS transmembrane domains that create the tip of the SctRST complex and for their positioning with regard to other T3SS substructures. SctS Lys54, which was previously suggested to mediate the SctS self-oligomerization, is critical for T3SS activity due to its essential role in SctS-SctT hetero-interactions (Tseytin et al. 2022). SctR: 217 aas and 4 TMSs, 2 N-terminal and 2 C-terminal; SctS: 86 aas and 2 TMSs; SctT: 255 aas and 6 TMSs in a 3 + 1 + 2 TMS arrangement.
  Example: Type III secretion system, SpaLMNOPQRS-PrgHIJK of Samonella enterica Typhimurium SpaL, ATPase also called InvC or SpaI; 431 aas SpaM, 147 aas SpaN, 336 aas (also called InvJ SpaO, 303 aas, 0 TMSs SpaP, 224 aas SpaQ, 86 aas, 2 TMSs SpaR, 263 aas, 6 TMSs SpaS, 256 aas, 6 TMSs PrgI, 80 aas PrgJ, 101 aas, inner rod protein PrgK, 252 aas, lipoprotein
  Substrates: protein polypeptide chain
  Proteins: sctN1 (P0A1B9) - SPI-1 type 3 secretion system ATPase - Salmonella typhimurium (strain LT2 / SGSC1412 / ATCC 700720); spaM (P40612) - Surface presentation of antigens protein SpaM - Salmonella typhimurium (strain LT2 / SGSC1412 / ATCC 700720); spaN (P40613) - Surface presentation of antigens protein SpaN - Salmonella typhimurium (strain LT2 / SGSC1412 / ATCC 700720); spaO (P40699) - Surface presentation of antigens protein SpaO - Salmonella typhimurium (strain LT2 / SGSC1412 / ATCC 700720); spaP (P40700) - Surface presentation of antigens protein SpaP - Salmonella typhimurium (strain LT2 / SGSC1412 / ATCC 700720) - 4 TMS - Cell membrane / Multi-pass membrane protein; spaQ (P0A1M0) - Surface presentation of antigens protein SpaQ - Salmonella enteritidis - 2 TMS - Cell membrane / Multi-pass membrane protein; spaR (P40701) - Surface presentation of antigens protein SpaR - Salmonella typhimurium (strain LT2 / SGSC1412 / ATCC 700720) - 6 TMS; spaS (P40702) - Surface presentation of antigens protein SpaS - Salmonella typhimurium (strain LT2 / SGSC1412 / ATCC 700720) - 6 TMS; prgH (P41783) - Protein PrgH - Salmonella typhimurium (strain LT2 / SGSC1412 / ATCC 700720) - 1 TMS; sctF1 (P41784) - SPI-1 type 3 secretion system needle filament protein - Salmonella typhimurium (strain LT2 / SGSC1412 / ATCC 700720); prgJ (P41785) - Protein PrgJ - Salmonella typhimurium (strain LT2 / SGSC1412 / ATCC 700720); prgK (P41786) - Lipoprotein PrgK - Salmonella typhimurium (strain LT2 / SGSC1412 / ATCC 700720) - 1 TMS - Cell outer membrane / Lipid-anchor
  Structures: 6RAD, 6RAE, 6SDX, 4YX1, 4YX5, 4YX7, 4YXA, 6PEM, 6PEP, 6Q14, 6Q15, 6Q16, 3C01, 2Y9J, 3GR0, 3GR1, 3J1W, 3J1X, 3J6D, 4G1I, 4G2S, 5TCP, 5TCR, 6DUZ, 6UOT, 6UOV, 2JOW, 2KV7, 2LPZ, 2MEX, 2X9C, 3ZQB, 3ZQE, 6DWB, 6OFE, 6OFF, 6OFG, 6OFH, 4OYC, 4W4M

3.A.6.2.1  Flagellar protein export system. Infrequent ATP hydrolysis by the FliI6FliJ ring is sufficient for gate activation, allowing processive translocation of export flagellar protein substrates for efficient flagellar assembly (Minamino et al. 2014). FliO has been identified as a flagellar basal body chaparone protein (Fabiani et al. 2017). The flagellar protein export apparatus switches its substrate specificity when hook length has reached approximately 55 nm, and the hydrophilic C-terminal domain of FlhB is involved in this switching process (Inoue et al. 2019). A positively chargef region of Salmonella FliI is required for ATPase formation and efficient flagellar protein export (Kinoshita et al. 2021).
  Example: Flagellar subunit export system of Salmonella typhimurium (10 subunits) [Bacteria]
  Substrates: protein
  Proteins: fliO (P0A1L1) - Flagellar protein FliO - Salmonella typhimurium (strain LT2 / SGSC1412 / ATCC 700720) - 1 TMS - Cell membrane / Single-pass membrane protein; fliQ (P0A1L5) - Flagellar biosynthetic protein FliQ - Salmonella typhimurium (strain LT2 / SGSC1412 / ATCC 700720) - 2 TMS - Cell inner membrane / Multi-pass membrane protein; fliF (P15928) - Flagellar M-ring protein - Salmonella typhimurium (strain LT2 / SGSC1412 / ATCC 700720) - 2 TMS - Cell inner membrane / Multi-pass membrane protein; fliH (P15934) - Flagellar assembly protein FliH - Salmonella typhimurium (strain LT2 / SGSC1412 / ATCC 700720) - Cytoplasm; fliN (P26419) - Flagellar motor switch protein FliN - Salmonella typhimurium (strain LT2 / SGSC1412 / ATCC 700720) - Cell inner membrane / Peripheral membrane protein / Cytoplasmic side; fliI (P26465) - Flagellum-specific ATP synthase - Salmonella typhimurium (strain LT2 / SGSC1412 / ATCC 700720) - Cytoplasm; flhB (P40727) - Flagellar biosynthetic protein FlhB - Salmonella typhimurium (strain LT2 / SGSC1412 / ATCC 700720) - 4 TMS - Cell inner membrane / Multi-pass membrane protein; flhA (P40729) - Flagellar biosynthesis protein FlhA - Salmonella typhimurium (strain LT2 / SGSC1412 / ATCC 700720) - 7 TMS - Cell inner membrane / Multi-pass membrane protein; fliP (P54700) - Flagellar biosynthetic protein FliP - Salmonella typhimurium (strain LT2 / SGSC1412 / ATCC 700720) - 5 TMS - Cell inner membrane / Multi-pass membrane protein; fliR (P54702) - Flagellar biosynthetic protein FliR - Salmonella typhimurium (strain LT2 / SGSC1412 / ATCC 700720) - 6 TMS - Cell inner membrane / Multi-pass membrane protein
  Structures: 2DPY, 3A5I, 4YXB, 4YXC, 3B0Z, 6F2D, 6SCN, 6SD1, 6SD2, 6SD3, 6SD4, 6SD5, 6TRE, 5B0O, 5KP0, 6AI0, 6AI1, 6AI2, 6AI3, 6CH1, 6CH2, 6CH3, 6R69
  PMIDs: 9324257, 11677609, 2544561, 1551848, 1646201, 2656645, 8491729, 8002587, 3298217
  Pfam: PF01313, PF01514, PF08345, PF02108, PF01052, PF00006, PF01312, PF00771, PF00813, PF01311

3.A.6.3.1  Chlamydial type III secretion complex, CdsCDJLNQRSTUV, FliF, FliI, FlhA (Peters et al., 2007). Genome analyses have indicated which proteins are substrates (Dehoux et al. 2011).
  Example: Type III SP of Chlamydia trachomatis: CdsC - O84681 CdsD - O84671 CdsJ - O84563 CdsL - O84565 CdsN - O84676 CdsQ - O84679 CdsR - O84566 CdsS - O84567 CdsT - O84568 CdsU - O84093 DsdV - O84092 FliF - O84724 FliI - O84722 FlhA - O84063 [Gram-negative bacteria]
  Substrates: protein polypeptide chain
  Proteins: O84063 - FlhA - Chlamydia trachomatis - 7 TMS; O84092 - DsdV - Chlamydia trachomatis - 7 TMS - Membrane / Multi-pass membrane protein; O84093 - CdsU - Chlamydia trachomatis - 5 TMS; O84563 - CdsJ - Chlamydia trachomatis - 1 TMS - Cell outer membrane; O84565 - CdsL - Chlamydia trachomatis; O84566 - CdsR - Chlamydia trachomatis - 5 TMS - Membrane / Multi-pass membrane protein; O84567 - CdsS - Chlamydia trachomatis - 2 TMS - Membrane / Multi-pass membrane protein; O84568 - CdsT - Chlamydia trachomatis - 5 TMS; O84671 - CdsD - Chlamydia trachomatis - 1 TMS; O84676 - CdsN - Chlamydia trachomatis - 1 TMS - Cell outer membrane; O84679 - CdsQ - Chlamydia trachomatis; O84681 - CdsC - Chlamydia trachomatis - 2 TMS; O84722 - FliI - Chlamydia trachomatis - Membrane / Multi-pass membrane protein; O84724 - FliF - Chlamydia trachomatis - 2 TMS - Membrane / Multi-pass membrane protein
  Structures: 3GQS, 3T7Y, 4QO6, 4QQ0
  PMIDs: 9784136
  Pfam: PF00263, PF03958, PF00498, PF01514, PF02108, PF00006, PF02874, PF01052, PF00813, PF01313, PF01311, PF01312, PF00771